A biosynthetic gene cluster
Organism: Aspergillus ochraceoroseus (NCBI taxon 138278)
Biosynthetic class: PKS
Locus: AY092402.3. Evidence linking the locus to the compound: Correlation of genomic and metabolomic data [doi:10.3852/08-173]
Annotation: completeness unknown, quality questionable.

Genes, in cluster order
- ACI31320.1: AflW. predicted role: other
- ACI31321.1: AflE. predicted role: biosynthetic, additional
- ACI31322.1: AflM. predicted role: biosynthetic, additional; domain order PKS_KR
- ACI31323.1: StcT. predicted role: biosynthetic, additional; domains GST_N_3, GST_C
- ACH72914.1: HypE
- ACH72913.2: AflN. predicted role: biosynthetic, additional; domains p450
- ACH72912.1: AflC. predicted role: biosynthetic; domain order SAT - PKS_KS(Iterative-KS) - PKS_AT - PT - PP-binding - PP-binding - Thioesterase
- ACH72911.1: AflV. predicted role: biosynthetic, additional; domains p450
- ACH72910.1: StcC
- ACH72909.1: StcD
- ACH72908.1: AflD. predicted role: biosynthetic, additional
- ACH72907.1: AflR
- ACH72906.1: AflS. predicted role: biosynthetic, additional
- ACH72905.1: AflG. predicted role: biosynthetic, additional; domains p450
- ACH72904.1: AflH. predicted role: biosynthetic, additional
- ACH72903.1: StcH
- ACH72902.1: AflJ. predicted role: biosynthetic, additional
- ACH72901.1: AflA. predicted role: biosynthetic, additional; domain order PKS_KS(Iterative-KS) - ACPS
- ACH72900.1: AflB. predicted role: biosynthetic, additional; domain order SAT - PKS_AT
- AAM18769.1: AflL. predicted role: biosynthetic, additional; domains p450
- ACH72899.1: HypB2
- ACH72898.1: AflK
- ACH72897.1: AflI
- ACH72896.1: AflO. predicted role: biosynthetic, additional
- ACH72895.1: AflX
- ACH72894.1: AflY

References: PMID 19537208, doi:10.3852/08-173, doi:10.1080/15572536.2006.11832818, doi:10.3390/toxins15080491

This cluster makes Sterigmatocystin, Aflatoxin B1, Aflatoxin B2 (MIBiG BGC0000011).

Compounds
- Sterigmatocystin: C18H12O6, 324.0600 Da; SMILES COC1=C2C(=C3[C@@H]4C=CO[C@@H]4OC3=C1)OC5=C(C2=O)C(=CC=C5)O; bioactivity: Cytotoxicity; structure evidence: Mass spectrometry [doi:10.1080/15572536.2006.11832818, doi:10.3852/08-173]; database ids npatlas:NPA005925
- Aflatoxin B1: C17H12O6, 311.0600 Da; SMILES COc1cc2c(c3oc(=O)c4c(c13)CCC4=O)[C@@H]1C=CO[C@@H]1O2; structure evidence: Mass spectrometry [doi:10.1080/15572536.2006.11832818, doi:10.3852/08-173]; database ids pubchem:186907, chemspider:13758, chembl:CHEMBL1697694
- Aflatoxin B2: C17H14O6, 314.0800 Da; SMILES COc1cc2c(c3c1c4c(c(=O)o3)C(=O)CC4)[C@@H]5CCO[C@@H]5O2; structure evidence: Mass spectrometry [doi:10.1080/15572536.2006.11832818]; database ids npatlas:NPA010640, chemspider:2006507, pubchem:2724360